methotrexate polyglutamate
Homo sapiens, Comparative Toxicogenomics Database, MeSH C014085

Interactions in context:
- [ADORA2A gene SNP co-treated with ATIC gene SNP] affects the abundance of methotrexate polyglutamate (PMID 20954192)
- FHOD3 gene affects the abundance of methotrexate polyglutamate (PMID 19066393)
- IMPA2 gene affects the abundance of methotrexate polyglutamate (PMID 19066393)
- ME2 gene affects the abundance of methotrexate polyglutamate (PMID 19066393)
- RASSF gene affects the abundance of methotrexate polyglutamate (PMID 19066393)
- SLC19A1 gene SNP affects the abundance of methotrexate polyglutamate (PMID 17325736)
- SLC39A6 gene affects the abundance of methotrexate polyglutamate (PMID 19066393)
- SMAD2 gene affects the abundance of methotrexate polyglutamate (PMID 19066393)
- SMAD4 gene affects the abundance of methotrexate polyglutamate (PMID 19066393)
